sep00564 in Staphylococcus epidermidis ATCC 12228
Subsystem of Genome-scale metabolic model of Staphylococcus epidermidis ATCC 12228 (BioModels MODEL2012220002), a genome-scale metabolic model of Staphylococcus epidermidis ATCC 12228. It holds 14 reactions and 12 genes.

- CTP + 0.02 Phosphatidate (Saureus) ⇌ 11 H+ + Diphosphate + 0.02 CDPdiacylglycerol (Saureus) in the cytosol. CDP-Diacylglycerol synthetase (Saureus), encoded by NP_764492.1.
- Glycerophosphoglycerol + H2O → Glycerol + Glycerol 3-phosphate + H+ in the cytosol. Glycerophosphodiester phosphodiesterase (Glycerophosphoglycerol) (EC 3.1.4.46), encoded by NP_764210.1 or NP_764374.1 or NP_764952.1.
- Glycerol 3-phosphate + Palmitoyl-ACP (n-C16:0ACP) + H+ → 1-hexadecanoyl-sn-glycerol 3-phosphate + Acyl carrier protein in the cytosol. Glycerol-3-phosphate acyltransferase (C16:0) (EC 2.3.1.15), encoded by NP_764459.1 or NP_764462.1 or NP_764590.1.
- Glycerol 3-phosphate + Cis-hexadec-9-enoyl-[acyl-carrier protein] (n-C16:1) + 2 H+ → 1-hexadec-9-enoyl-sn-glycerol 3-phosphate + Acyl carrier protein in the cytosol. Glycerol-3-phosphate acyltransferase (C16:1) (EC 2.3.1.15), encoded by NP_764459.1 or NP_764462.1 or NP_764590.1.
- Glycerol 3-phosphate + Octadecanoyl-ACP (n-C18:0ACP) + H+ → 1-octadecanoyl-sn-glycerol 3-phosphate + Acyl carrier protein in the cytosol. Glycerol-3-phosphate acyltransferase (C18:0) (EC 2.3.1.15), encoded by NP_764459.1 or NP_764462.1 or NP_764590.1.
- Glycerol 3-phosphate + Cis-octadec-11-enoyl-[acyl-carrier protein] (n-C18:1) + 2 H+ → 1-octadec-11-enoyl-sn-glycerol 3-phosphate + Acyl carrier protein in the cytosol. Glycerol-3-phosphate acyltransferase (C18:1) (EC 2.3.1.15), encoded by NP_764459.1 or NP_764462.1 or NP_764590.1.
- Glycerol 3-phosphate + Ubiquinone-8 → Dihydroxyacetone phosphate + Ubiquinol-8 in the cytosol. Glycerol-3-phosphate dehydrogenase (ubiquinone-8), encoded by NP_764534.1.
- Glycerol 3-phosphate + Menaquinone 8 → Dihydroxyacetone phosphate + Menaquinol 8 in the cytosol. Glycerol-3-phosphate dehydrogenase (menaquinone-8), encoded by NP_764534.1.
- 2-Demethylmenaquinone 8 + Glycerol 3-phosphate → 2-Demethylmenaquinol 8 + Dihydroxyacetone phosphate in the cytosol. Glycerol-3-phosphate dehydrogenase (demethylmenaquinone-8) (EC 1.1.99.5), encoded by NP_764534.1.
- CTP + Glycerol 3-phosphate + H+ → CDPglycerol + Diphosphate in the cytosol. Glycerol-3-phosphate cytidylyltransferase (EC 2.7.7.39), encoded by NP_763970.1.
- 2-Acyl-sn-glycero-3-phosphoethanolamine (n-C16:0) + H2O → Sn-Glycero-3-phosphoethanolamine + H+ + Hexadecanoate (n-C16:0) in the cytosol. Lysophospholipase L2 (2-acylglycerophosphoethanolamine, n-C16:0) (EC 3.1.1.5), encoded by NP_764535.1 or NP_764991.1.
- Sn-Glycero-3-phosphoethanolamine + H2O → Ethanolamine + Glycerol 3-phosphate + H+ in the cytosol. Glycerophosphodiester phosphodiesterase (Glycerophosphoethanolamine) (EC 3.1.4.2, 3.1.4.46), encoded by NP_764210.1 or NP_764374.1 or NP_764952.1.
- 2-Acyl-sn-glycero-3-phosphoethanolamine (n-C18:0) + H2O → Sn-Glycero-3-phosphoethanolamine + H+ + Octadecanoate (n-C18:0) in the cytosol. Lysophospholipase L2 (2-acylglycerophosphoethanolamine, n-C18:0) (EC 3.1.1.5), encoded by NP_764535.1 or NP_764991.1.
- 1,2-Diacyl-sn-glycerol (dihexadecanoyl, n-C16:0) + ATP → ADP + H+ + 1,2-dihexadecanoyl-sn-glycerol 3-phosphate in the cytosol. Diacylglycerol kinase (n-C16:0) (EC 2.7.1.107), encoded by NP_765138.1.